Identification of novel metastasis suppressor signaling pathways for breast cancer
Identification of novel metastasis suppressor signaling pathways for breast cancer. Andy J. Minn, et al. Cell Cycle. 2012 Jul 1;11(13):2452-2457. PMC3404876, F2

Figure 2. RKIP signaling pathway regulates breast cancer metastasis to the bone. Highlighted with light blue rectangles are the components of the pathway that are also part of the RPMS. Highlighted with light blue ovals are the meta-genes that were added to the signaling pathway to make the RPMS.

Text mining of the figure suggests these Homo sapiens genes: HMGA2, BACH1, CXCR4, MMP1
